A lipid-related gene of Caenorhabditis elegans (LIPID MAPS Proteome Database).

KEGG pathways: beta-Oxidation; Butanoate metabolism; Fatty acid biosynthesis, elongation, mitochondria; Fatty acid degradation; Fatty acid elongation; Fatty acid metabolism; Lysine degradation; Metabolic pathways; Tryptophan metabolism; Valine, leucine and isoleucine degradation
GO function: 3-hydroxyacyl-CoA dehydrogenase activity (IEA); coenzyme binding (IEA); metal ion binding (IEA)
GO process: fatty acid metabolic process (IEA)
Domains: 3-hydroxyacyl-CoA dehydrogenase, C-terminal; 3-hydroxyacyl-CoA dehydrogenase, NAD binding; 6-phosphogluconate dehydrogenase, C-terminal-like; Dehydrogenase, multihelical; NAD(P)-binding domain

The entry described above is ech-9, Protein ECH-9 (Caenorhabditis elegans).